Complex: Brain-specific SWI/SNF ATP-dependent chromatin remodeling complex, ARID1A-SMARCA4 variant
Organism: Homo sapiens
Complex Portal accession: CPX-1219
Also called: brain-specific BAF ATP-dependent chromatin remodeling complex; brain-specific SWI/SNF ATP-dependent chromatin remodelling complex; brain-specific Brahma complex; brain-specific SWI/SNF complex; brain-specific SWItch/Sucrose Non-Fermentable complex; brain-specific BAF complex; brain-specific BRG1-associated factors complex; brain-specific BRM-associated factors complex; brain-specific mSWI/SNF complex; bBAF complex

An ATP-dependent chromatin remodeling complex which is recruited to tissue- and lineage-specific promoters and enhancers of target genes and then alters chromatin structure. The precise process is undefined but the complex appears to reduce the superhelicity of the promoter region DNA around nucleosomes and may produce short DNA loops that are detached from the the nucleosomes, enabling access to the promoter region for a range of transcription factors and the pre-initiation complex (PIC). The complex also plays a role in double-strand break and nucleotide excision repair mechanisms and in the decatenation of newly replicated sister chromatids, a requirement for proper chromosome segregation during mitosis. Also targeted to chromatin by phosphatidylinositol-4,5-bisphosphate which promotes the complex binding to actin filaments. The complex additionally interacts with a range of nuclear receptors and the vitamin D receptor (VDR, P11473) via SMARCD subunits. Regulates cell differentiation specifically in post-mitotic brain tissue. In this variant of the complex transcriptional repression is probably driven by the presence of the ARID1A subunit. The SWI/SNF complexes have been reported as consisting of 8 to 14 subunits. It is likely that the two ATPases, SMARCA2/BRM (CPX-1203) and SMARCA4/BRG1 (this complex) do not co-occur in the same complex. In contrast to the neuron-specific SWI/SNF complex the brain-specific SWI/SNF complex misses core subunit SMARCC1 (Q92922) and alternative subunits ACTL6A (O96019), SMARCD1 (Q96GM5) or SMARCD3 (Q6STE5). May contain pBAF-specific subunit PBRM1 (BAF180, Q86U86). Mutations in several subunits affect tissue and developmental processes such as nervous system and cardiac development and maintenance of pluripotency resulting in tumorigenesis or the development of intellectual disorders.

Properties: MW approximately 2 MDa. May contain 2 instances of each subunit as calculated total MW for all subunits is approximately 1 MDa. While the complex is recruited to chromatin by lineage-specific transcription factors it also binds directly to the DNA via several of its subunits, such as ARID1A, SMARCB1 and SMARCE1. SMARCE1 also has DNA binding-bending activity.

Gene Ontology: regulation of G1/S transition of mitotic cell cycle (GO:2000045); positive regulation of double-strand break repair (GO:2000781); regulation of nucleotide-excision repair (GO:2000819); bBAF complex (GO:0140092); chromatin remodeling (GO:0006338); double-stranded DNA binding (GO:0003690); ATPase activity (GO:0016887); chromatin (GO:0000785); regulation of mitotic metaphase/anaphase transition (GO:0030071); ATP binding (GO:0005524); DNA binding, bending (GO:0008301); phosphatidylinositol-4,5-bisphosphate binding (GO:0005546); positive regulation of cell differentiation (GO:0045597); regulation of transcription from RNA polymerase II promoter (GO:0006357); regulation of G0 to G1 transition (GO:0070316); ATPase-dependent chromatin remodeler activity (GO:0140658)

Components:
1. ARID1A (AT-rich interactive domain-containing protein 1A, UniProt O14497)
2. ACTL6B (Actin-like protein 6B, UniProt O94805)
3. SMARCA4 (SWI/SNF-related matrix-associated actin-dependent regulator of chromatin subfamily A member 4, UniProt P51532)
4. ACTB (Actin, cytoplasmic 1, UniProt P60709)
5. SMARCB1 (SWI/SNF-related matrix-associated actin-dependent regulator of chromatin subfamily B member 1, UniProt Q12824)
6. SMARCC2 (SWI/SNF complex subunit SMARCC2, UniProt Q8TAQ2)
7. SMARCD2 (SWI/SNF-related matrix-associated actin-dependent regulator of chromatin subfamily D member 2, UniProt Q92925)
8. SMARCE1 (SWI/SNF-related matrix-associated actin-dependent regulator of chromatin subfamily E member 1, UniProt Q969G3)

Disease: Coffin-Siris syndrome (CSS) [MONDO:0015452]: a rare congenital multi-systemic genetic disorder characterized by aplasia or hypoplasia of the distal phalanx or nail of the fifth digit, developmental delay, intellectual disability, coarse facial features, and other variable clinical manifestations.; Intellectual disability-sparse hair-brachydactyly syndrome [MONDO:0011053]: a very rare condition of unknown etiology consisting of short stature, hypotrichosis, brachydactyly with cone-shaped epiphyses, epilepsy and severe mental delay. After the initial delineation of this syndrome by Nicolaides and Baraitser in 1993, only five more patients were published in the literature up to now.; Cancer [MONDO:0004992]: a variety of mutations in several subunits can cause a wide range of cancers. Mutations in the BGM homologue BRG1 (P51532) are particularly linked to tumorigenesis.
EC: 3.6.4
Evidence: biological system reconstruction evidence based on inference from background scientific knowledge used in manual assertion (ECO:0005547)
References: PMID 11790558, PMID 18809673, PMID 23644491, PMID 11073988, PMID 9843504, PMID 28408647, PMID 10884406, PMID 9845365, PMID 12620226